One subsystem of Lesiczka2024 - Genome-scale metabolic model of Rickettsia helvetica (BioModels MODEL2404170002), a genome-scale metabolic model of Rickettsia helvetica: 29 reactions and 24 genes.
The model assigns no subsystems; reactions are grouped by the KEGG pathway of their KEGG reaction, so a group may be only a fragment of its pathway.

1. Adenylate kinase, EC 2.7.4.3
   AMP + ATP <=> 2 ADP  (cytosol)
   Genes: Ir9_Rh_00081

2. Deoxyadenosine deaminase, EC 3.5.4.4
   Deoxyadenosine + H2O + H+ => Deoxyinosine + Ammonium  (cytosol)
   Genes: Ir9_Rh_00423

3. Purine-nucleoside phosphorylase (Deoxyinosine), EC 2.4.2.1, 2.4.2.4
   Deoxyinosine + Phosphate <=> 2-Deoxy-D-ribose 1-phosphate + Hypoxanthine  (cytosol)

4. Purine-nucleoside phosphorylase (Deoxyadenosine), EC 2.4.2.1
   Deoxyadenosine + Phosphate <=> 2-Deoxy-D-ribose 1-phosphate + Adenine  (cytosol)

5. Adenine deaminase, EC 3.5.4.2
   Adenine + H2O + H+ => Hypoxanthine + Ammonium  (cytosol)

6. Purine-nucleoside phosphorylase (Inosine), EC 2.4.2.1, 2.4.2.15
   Inosine + Phosphate <=> Hypoxanthine + Alpha-D-Ribose 1-phosphate  (cytosol)

7. Deoxyadenylate kinase, EC 2.7.4.11, 2.7.4.13, 2.7.4.3
   ATP + DAMP <=> ADP + DADP  (cytosol)
   Genes: Ir9_Rh_00081

8. Nucleoside-diphosphate kinase (ATP:dADP), EC 2.7.4.6
   ATP + DADP <=> ADP + DATP  (cytosol)
   Genes: Ir9_Rh_00621

9. Guanylate kinase (GMP:ATP), EC 2.7.4.8
   ATP + GMP <=> ADP + GDP  (cytosol)
   Genes: Ir9_Rh_00306

10. GTP diphosphokinase, EC 2.7.6.5
   ATP + GTP => AMP + Guanosine 3'-diphosphate 5'-triphosphate + H+  (cytosol)
   Genes: Ir9_Rh_00053 or Ir9_Rh_00056 or Ir9_Rh_01573

11. Guanosine-5'-triphosphate,3'-diphosphate diphosphatase, EC 3.6.1.11, 3.6.1.40
   Guanosine 3'-diphosphate 5'-triphosphate + H2O => H+ + Phosphate + Guanosine 3',5'-bis(diphosphate)  (cytosol)
   Genes: Ir9_Rh_00975

12. Guanosine-3',5'-bis(diphosphate) 3'-diphosphatase, EC 3.1.7.2
   H2O + Guanosine 3',5'-bis(diphosphate) => GDP + Diphosphate  (cytosol)
   Genes: Ir9_Rh_00056 or Ir9_Rh_01015 or Ir9_Rh_01573

13. ATP:GTP 3'-diphosphotransferase, EC 2.7.6.5
   ATP + GTP => AMP + Guanosine 3'-diphosphate 5'-triphosphate + H+  (cytosol)
   Genes: Ir9_Rh_00073 or Ir9_Rh_00955

14. Nucleoside-diphosphate kinase (ATP:GDP), EC 2.7.4.6
   ATP + GDP <=> ADP + GTP  (cytosol)
   Genes: Ir9_Rh_00621

15. 5'-nucleotidase (AMP), EC 3.1.3.5
   AMP + H2O => Adenosine + Phosphate  (cytosol)
   Genes: Ir9_Rh_01569

16. Adenosine deaminase, EC 3.5.4.4
   Adenosine + H2O + H+ => Inosine + Ammonium  (cytosol)
   Genes: Ir9_Rh_00423

17. Adenosine kinase, EC 2.7.1.20, 2.7.1.74
   Adenosine + ATP => ADP + AMP + H+  (cytosol)
   Genes: Ir9_Rh_00081

18. Nucleoside-triphosphatase (ATP), EC 3.6.1.15, 3.6.1.3, 3.6.1.5, 3.6.1.8, 3.6.3.1, 3.6.3.10, 3.6.3.11, 3.6.3.12, 3.6.3.14, 3.6.3.15, 3.6.3.16, 3.6.3.17, 3.6.3.18, 3.6.3.19, 3.6.3.2, 3.6.3.20, 3.6.3.21, 3.6.3.22, 3.6.3.23, 3.6.3.24, 3.6.3.25, 3.6.3.26, 3.6.3.27, 3.6.3.28, 3.6.3.29, 3.6.3.3, 3.6.3.30, 3.6.3.31, 3.6.3.32, 3.6.3.33, 3.6.3.34, 3.6.3.35, 3.6.3.36, 3.6.3.37, 3.6.3.38, 3.6.3.39, 3.6.3.4, 3.6.3.40, 3.6.3.41, 3.6.3.42, 3.6.3.43, 3.6.3.44, 3.6.3.46, 3.6.3.47, 3.6.3.48, 3.6.3.49, 3.6.3.5, 3.6.3.50, 3.6.3.51, 3.6.3.52, 3.6.3.53, 3.6.3.54, 3.6.3.6, 3.6.3.7, 3.6.3.8, 3.6.3.9, 3.6.4.1, 3.6.4.10, 3.6.4.11, 3.6.4.12, 3.6.4.13, 3.6.4.2, 3.6.4.3, 3.6.4.4, 3.6.4.5, 3.6.4.6, 3.6.4.7, 3.6.4.8, 3.6.4.9
   ATP + H2O => ADP + H+ + Phosphate  (cytosol)
   Genes: Ir9_Rh_00813 or Ir9_Rh_01569

19. Nucleoside-triphosphatase (GTP), EC 3.6.1.15, 3.6.1.5, 3.6.5.1, 3.6.5.2, 3.6.5.3, 3.6.5.4, 3.6.5.5, 3.6.5.6
   GTP + H2O => GDP + H+ + Phosphate  (cytosol)
   Genes: Ir9_Rh_00011 or Ir9_Rh_00449 or Ir9_Rh_00721 or Ir9_Rh_01501 or (Ir9_Rh_00104 and Ir9_Rh_00933)

20. Pyruvate kinase, EC 2.7.1.40
   ADP + H+ + Phosphoenolpyruvate => ATP + Pyruvate  (cytosol)
   Genes: Ir9_Rh_00301

21. Ribonucleoside-diphosphate reductase (ADP), EC 1.17.4.1
   ADP + Reduced thioredoxin => DADP + H2O + Oxidized thioredoxin  (cytosol)
   Genes: Ir9_Rh_00518 or Ir9_Rh_01281 or (Ir9_Rh_01281 and Ir9_Rh_01283) or (Ir9_Rh_00518 and Ir9_Rh_01281 and Ir9_Rh_01283)

22. Ribonucleoside-diphosphate reductase (GDP), EC 1.17.4.1
   GDP + Reduced thioredoxin => DGDP + H2O + Oxidized thioredoxin  (cytosol)
   Genes: Ir9_Rh_00518 or Ir9_Rh_01281 or (Ir9_Rh_01281 and Ir9_Rh_01283) or (Ir9_Rh_00518 and Ir9_Rh_01281 and Ir9_Rh_01283)

23. DGTP:pyruvate 2-O-phosphotransferase, cytosol, EC 2.7.1.40
   DGDP + H+ + Phosphoenolpyruvate => DGTP + Pyruvate  (cytosol)

24. Nucleoside-diphosphate kinase (ATP:dGDP), EC 2.7.4.6
   ATP + DGDP <=> ADP + DGTP  (cytosol)
   Genes: Ir9_Rh_00621

25. Nucleoside triphosphate tripolyhydrolase, EC 3.1.5.1
   DGTP + H2O => Deoxyguanosine + Inorganic triphosphate  (cytosol)
   Genes: Ir9_Rh_00639

26. Deoxyguanosine kinase, EC 2.7.1.113, 2.7.1.145, 2.7.1.74
   ATP + Deoxyguanosine => ADP + DGMP + H+  (cytosol)
   Genes: Ir9_Rh_00306

27. Deoxyguanylate kinase (dGMP:ATP), EC 2.7.4.12, 2.7.4.13, 2.7.4.8
   ATP + DGMP <=> ADP + DGDP  (cytosol)
   Genes: Ir9_Rh_00306

28. Sulfate adenylyltransferase, EC 2.7.7.4
   ATP + H+ + Sulfate => Adenosine 5'-phosphosulfate + Diphosphate  (cytosol)

29. Adenylyl-sulfate kinase, EC 2.7.1.25
   Adenosine 5'-phosphosulfate + ATP => ADP + H+ + 3'-Phosphoadenylyl sulfate  (cytosol)

Subsystem: Purine metabolism